GALNT13 (polypeptide N-acetylgalactosaminyltransferase 13)
Homo sapiens, iPTMnet

Substrates (o-glycosylation sites) (2):
- SDC3 (syndecan 3): S108 (UniProt); S160 (UniProt); S170 (UniProt); T109 (UniProt); T110 (UniProt); T161 (UniProt); T162 (UniProt); T169 (UniProt); T171 (UniProt); PMID 12407114
- MUC7 (mucin 7, secreted): S182 (UniProt); S183 (UniProt); T176 (UniProt); T188 (UniProt); T189 (UniProt); PMID 12407114
